# VRK1 (VRK serine/threonine kinase 1)

Organism: Homo sapiens
Source: CollecTRI2
Regulator class: candidate transcription cofactor
Content: signed links from curated resources and from text mining of abstracts (ExTRI2); counts in brackets are statements of an increase or a decrease

Activated targets (22):
- APP (amyloid beta precursor protein): ExTRI2; PMID 25609612
- MTOR (mechanistic target of rapamycin kinase): ExTRI2; PMID 35410639
- ATM (ATM serine/threonine kinase): ExTRI2; PMID 22621922
- ZNF652 (zinc finger protein 652): ExTRI2 (2 up, 0 down); PMID 34424826
- CDK2 (cyclin dependent kinase 2): ExTRI2; PMID 16547155, 27319807, 9491125
- MYC (MYC proto-oncogene, bHLH transcription factor): ExTRI2; PMID 29029460
- NR1I2 (nuclear receptor subfamily 1 group I member 2): ExTRI2; PMID 28911860
- NDUFB3 (NADH:ubiquinone oxidoreductase subunit B3): ExTRI2; PMID 35543552
- KAT5 (lysine acetyltransferase 5): ExTRI2 (2 up, 0 down); PMID 36280132, 36902348
- TP53 (tumor protein p53): ExTRI2 (3 up, 1 down); PMID 17617371, 10951572, 32266931, 15542844, 18612383, 17689819, 21277975
- VEGFA (vascular endothelial growth factor A): ExTRI2; PMID 36707796
- CCND1 (cyclin D1): ExTRI2 (9 up, 0 down); PMID 18713830, 9491125, 27319807, 21514377, 26375549, 27716482, 18286197, 27334688
- CDH1 (cadherin 1): ExTRI2; PMID 30180179
- JUN (Jun proto-oncogene, AP-1 transcription factor subunit): ExTRI2 (3 up, 1 down); PMID 15378002, 32266931, 29029460, 17689819
- CLDN1 (claudin 1): ExTRI2; PMID 30180179
- ATF2 (activating transcription factor 2): ExTRI2 (2 up, 0 down); PMID 15105425, 17689819
- TP53BP1 (tumor protein p53 binding protein 1): ExTRI2; PMID 31101118
- CTNNB1 (catenin beta 1): ExTRI2 (3 up, 0 down); PMID 34374295, 35410639
- EIF4EBP1 (eukaryotic translation initiation factor 4E binding protein 1): ExTRI2; PMID 35410639
- BANF1 (barrier to autointegration nuclear assembly factor 1): ExTRI2 (4 up, 0 down); PMID 32724356, 36069976, 24430874, 28298069, 35543552, 33177193
- NBN (nibrin): ExTRI2 (2 up, 1 down); PMID 26869104, 31101118
- BIRC5 (baculoviral IAP repeat containing 5): ExTRI2; PMID 29340707

Repressed targets (9):
- CDKN1A (cyclin dependent kinase inhibitor 1A): ExTRI2; PMID 26375549
- DCTN6 (dynactin subunit 6): ExTRI2; PMID 26375549
- PCK1 (phosphoenolpyruvate carboxykinase 1): ExTRI2; PMID 28911860
- PTEN (phosphatase and tensin homolog): ExTRI2 (1 up, 1 down); PMID 36707796, 33738906
- SNAI1 (snail family transcriptional repressor 1): ExTRI2 (0 up, 2 down); PMID 30180179
- SNAI2 (snail family transcriptional repressor 2): ExTRI2 (0 up, 2 down); PMID 30180179
- SOX2 (SRY-box transcription factor 2): ExTRI2; PMID 27334688
- TWIST1 (twist family bHLH transcription factor 1): ExTRI2 (0 up, 2 down); PMID 30180179
- VIM (vimentin): ExTRI2; PMID 30180179

Targets with no sign in the literature, given a positive sign by the database's default rules (10):
- AKT1 (AKT serine/threonine kinase 1): ExTRI2; PMID 33738906
- CARD16 (caspase recruitment domain family member 16): ExTRI2; PMID 31810390
- CDKN1B (cyclin dependent kinase inhibitor 1B): ExTRI2; PMID 27319807, 9491125
- COIL (coilin): ExTRI2; PMID 31090908, 21920476
- GDF15 (growth differentiation factor 15): ExTRI2; PMID 31810390
- HNRNPA1 (heterogeneous nuclear ribonucleoprotein A1): ExTRI2; PMID 22740652
- IGFBP3 (insulin like growth factor binding protein 3): ExTRI2; PMID 31810390
- NT5E (5'-nucleotidase ecto): ExTRI2; PMID 31810390
- PPP3CA (protein phosphatase 3 catalytic subunit alpha): ExTRI2; PMID 31810390
- XRCC5 (X-ray repair cross complementing 5): ExTRI2; PMID 28927264
